# AMER1 (APC membrane recruitment protein 1)

Organism: Homo sapiens
Source: PhosphoSitePlus regulatory sites

Modified sites with a known effect (1):
- S286 phosphorylation: SSLEEPHsPETGEKV | domain WTX | function: molecular association, regulation | process: transcription, inhibited | protein binding: KEAP1 (induced) | note: WTX-KEAP1 interaction inhibits KEAP1-NRF2 interaction and NRF2 ubiquitination and degradation | PMID 22215675

UniProt: Q5JTC6-2
